MNXR95651: 1-alkyl 2-acylglycerol 3-phosphocholine transport

Reaction: 1-alkyl 2-lysoglycerol 3-phosphocholine [side 1] = 1-alkyl 2-lysoglycerol 3-phosphocholine [side 2]
Mass and charge balanced. Transport between compartments.

The same reaction in each source database:
- BiGG AK2LGCHOLt_cho (1-alkyl 2-acylglycerol 3-phosphocholine transport): 1-alkyl 2-lysoglycerol 3-phosphocholine [cytosol] = 1-alkyl 2-lysoglycerol 3-phosphocholine [extracellular]
- BiGG EX_ak2lgchol_cho_e (1-alkyl 2-lysoglycerol 3-phosphocholine exchange): 1-alkyl 2-lysoglycerol 3-phosphocholine [model boundary] = 1-alkyl 2-lysoglycerol 3-phosphocholine [extracellular]
